MNXR151464: 2-Hydroxymuconate semialdehyde:NAD+ 6-oxidoreductase

Reaction: NADH + 2 H(+) + (2E,4Z)-2-hydroxyhexa-2,4-dienedioate = 2-Hydroxymuconic semialdehyde + NAD(+) + H2O
Mass and charge balanced.
EC numbers: 1.2.1.32 (aminomuconate-semialdehyde dehydrogenase); 1.2.1.85 (2-hydroxymuconate-6-semialdehyde dehydrogenase)

The same reaction in each source database:
- ModelSEED rxn01993 (2-Hydroxymuconate semialdehyde:NAD+ 6-oxidoreductase; 2-Hydroxymuconate semialdehyde; 2-hydroxymuconate semialdehyde dehydrogenase; 2-hydroxymuconate semialdehyde:NAD+ 6-oxidoreductase; R02762): H2O + NAD + 2-Hydroxymuconic semialdehyde = NADH + 2 H+ + 2-Hydroxymuconate
